ABCC1: innate immunity interactions
Curated in InnateDB. Organism: Homo sapiens.

Complex of 22 interactors (physical association). anti tag coimmunoprecipitation, epithelial cell, embryonic kidney cell line, PMID 21903422
Complex of 28 interactors (physical association). anti tag coimmunoprecipitation, epithelial cell, embryonic kidney cell line, PMID 21903422
NOTCH1 interacts with ABCC1 (physical association; ABCC1 dna). chromatin immunoprecipitation assay, epithelial cell, prostate adenocarcinoma cell line, PMID 24782036